# References for The Mycobacterial Phage PBI1 Gp36 Holin (Gp36 Hol) Family (TC 1.E.39)

Catalao MJ., Gil F., Moniz-Pereira J., Sao-Jose C. and Pimentel M. (2013). Diversity in bacterial lysis systems: bacteriophages show the way. FEMS Microbiol Rev. 37(4):554-71.